Curated chemical-gene interactions, Comparative Toxicogenomics Database
Organism: Mus musculus

Effects on cell and tissue processes:
- the compound promotes the reaction [INS protein results in increased establishment of protein localization to plasma membrane], in 3T3-L1 Cells (PMID 30591588)
- the compound promotes the reaction [[INS protein results in increased establishment of protein localization to plasma membrane] which affects the localization of SLC2A4 protein], in 3T3-L1 Cells (PMID 30591588)

Compound: Levalbuterol (MeSH D064412)
